EC 2.4.1.8: maltose phosphorylase (BRENDA) (part 1 of 2)
Reaction: maltose + phosphate = D-glucose + beta-D-glucose 1-phosphate
Class: Transferases > Glycosyltransferases > Hexosyltransferases
Synonyms: Bsel2056, EoMP4038, GH65 maltose phosphorylase, inverting maltose phosphorylase, MalE, MalP, More, mpA, MPase, phosphorylase, maltose
KEGG pathways: Starch and sucrose metabolism
MetaCyc pathways: maltose degradation

Protein:
- Levilactobacillus brevis, Neisseria meningitidis, Bacillus sp. (in: Bacteria), Bacillus sp. (in: Bacteria) RK-1, Propionibacterium freudenreichii, Plesiomonas sp., Lactobacillus sp., Escherichia coli, Enterococcus hirae, Fructilactobacillus sanfranciscensis, Bacillus sp. AHU2001, Emticicia oligotrophica [Huwel 1997, Doudoroff 1961, Mieyal 1972, Putman 1955, Tsumuraya 1990, Kamogawa 1973, Inoue 2002, Inoue 2001, Huewel 1996, Egloff 2001, Aisaka 1996, Yoshida 1997, Yoshida 1998, Stolz 1996, Zhang 2008, Kino 2007, de Kok 2011, Gao 2019, Awad 2016]
- B159; Megasphaera elsdenii, Megasphaera elsdenii B159 [Martin 2000]
- DSM20451T; Fructilactobacillus sanfranciscensis, Fructilactobacillus sanfranciscensis DSM 20451T [Ehrmann 1998]
- type-I-meningococcus, non-virulent strain No.69; Neisseria meningitidis [Fitting 1952]
- Bsel_2056 (D6XUS4) (gene bsel2056); Salisediminibacterium selenitireducens, Salisediminibacterium selenitireducens MLS10 [Nihira 2012]
- LBA1870 (Q5FI04); Lactobacillus acidophilus, Lactobacillus acidophilus NCFM [Nakai 2010]
- LBA1870 (Q5FI04) (gene malP); Lactobacillus acidophilus, Lactobacillus acidophilus NCFM [Nakai 2009]
- mdxK (O06993); Bacillus subtilis, Bacillus subtilis 168 [Li 2022]
- Q50LH0; Paenibacillus sp., Paenibacillus sp. SH-55 [Hidaka 2005]

Reaction and mechanism:
- maltose + phosphate = D-glucose + beta-D-glucose 1-phosphate (mechanism); Neisseria meningitidis, Levilactobacillus brevis [Fitting 1952, Tsumuraya 1990]
- maltose + phosphate = D-glucose + beta-D-glucose 1-phosphate (sequential Bi Bi mechanism); Salisediminibacterium selenitireducens [Nihira 2012]
- maltose + phosphate = D-glucose + beta-D-glucose 1-phosphate (the forward reaction proceeds via bi bi mechanism, the reverse reaction shows broad acceptor specificity and transfers the D-glucosyl moiety to verious sugars); Enterococcus hirae [Kino 2007]

Natural substrates and products:
- the enzyme possesses synthetic ability for alpha-D-glucosyl disaccharides and trisaccharides through the reverse phosphorolysis with beta-D-glucose 1-phosphate as the donor; Salisediminibacterium selenitireducens, Salisediminibacterium selenitireducens MLS10 [Nihira 2012]
- maltose + phosphate -> beta-D-glucose 1-phosphate + D-glucose (catalyzes narrowly defined set of glycosyl transfer reactions with little hydrolysis); Levilactobacillus brevis [Tsumuraya 1990]
- maltose + phosphate -> D-glucose + beta-D-glucose 1-phosphate; Escherichia coli, Bacillus subtilis, Bacillus subtilis 168 [Zhang 2008, Li 2022]
- maltose + phosphate <=> D-glucose + beta-D-glucose 1-phosphate; Enterococcus hirae, Lactobacillus acidophilus, Lactobacillus acidophilus NCFM, Salisediminibacterium selenitireducens, Salisediminibacterium selenitireducens MLS10, Fructilactobacillus sanfranciscensis [Kino 2007, Nakai 2009, Nihira 2012, de Kok 2011]
- maltose + phosphate <=> D-glucose + beta-D-glucose 1-phosphate (the enzyme catalyzes both phosphorolysis of maltose and formation of maltose by reverse phosphorolysis with beta-glucose 1-phosphate and glucose as donor and acceptor, respectively); Lactobacillus acidophilus, Lactobacillus acidophilus NCFM [Nakai 2010]

Substrates and products:
- Bsel2056 phosphorolyzes only maltose with inversion of the anomeric configuration releasing beta-D-glucose 1-phosphate and D-glucose. Bsel2056 does not cleave the maltose in the absence of inorganic phosphate. In addition, maltooligosaccharides of degree of polymerization 3-6 are not substrate for Bsel2056. But Bsel2056 shows the flexibility for monosaccharide acceptors with alternative C2 substituent, e.g. 2-amino-2-deoxy-D-glucose, 2-deoxy-D-arabino-hexose, 2-acetamido-2-deoxy-D-glucose, and D-mannose, in the reverse reaction resulting in production of 1,4-alpha-D-glucosyl disaccharides with strict regioselectivity. Bsel2056 possesses a binding space to accommodate the bulky C2 substituent of D-glucose. Substrate specificity and product analysis using NMR, overview; Salisediminibacterium selenitireducens, Salisediminibacterium selenitireducens MLS10 [Nihira 2012]
- The enzyme shows reverse phosphorolysis using various carbohydrate acceptor substrates and beta-D-glucose 1-phosphate as the donor, schematic reaction mechanism of reversible phosphorolysis with Glu484 being the general acid catalyst of MalP, overview. For reverse phosphorolysis, the enzyme shows strong preference for monosaccharide acceptors with equatorial 3-OH and 4-OH, such as glucose and mannose. The enzyme also reacts with 2-deoxy glucosamine and 2-deoxy-N-acetylglucosamine, but shows no activity with di- and trisaccharides. Loop 3 of MalP, involved in substrate recognition, blocks the binding of candidate acceptors larger than monosaccharides, molecular modelling, overview. MalP efficiently catalyses the synthesis of several alpha-glucosidic disaccharides, i.e. of alpha-Glc-phosphate-(1,4)-Glc-phosphate, alpha-Glc-phosphate-(1,4)-GlcN-phosphate, alpha-Glc-phosphate-(1,4)-GlcNAc-phosphate, alpha-Glc-phosphate-(1,4)-Man-phosphate, alpha-Glc-phosphate-(1,4)-Xyl-phosphate and alpha-Glc-phosphate-(1,4)-l-Fuc-phopshate, determined by NMR and mass spectrometry, overview. Structural basis for MalP specificity, overview; Lactobacillus acidophilus, Lactobacillus acidophilus NCFM [Nakai 2009]
- no activity with: isomaltose, trehalose, neotrehalose, sucrose, lactose, and cellobiose; Paenibacillus sp., Paenibacillus sp. SH-55 [Hidaka 2005]
- no substrate: alpha-methylglucoside, dextran from Leuconostoc, cellobiose, gentiobiose, type-I-meningococcus polysaccharide, soluble starch; Neisseria meningitidis [Fitting 1952]
- no substrate: beta-maltose, alpha-maltosylfluoride; Levilactobacillus brevis [Tsumuraya 1990]
- no substrate: maltitol, maltotriitol, sucrose, lactose, maltobiontic acid, maltotriose, maltotetraose; Levilactobacillus brevis [Kamogawa 1973]
- no substrate: trehalose, isomaltose; Neisseria meningitidis, Levilactobacillus brevis [Fitting 1952, Kamogawa 1973]
- substrate specificity, overview. The wild-type enzyme does not show activity with trehalose, kojibiose, nigerose, and isomaltose, while its loop 3 mutants do to different degrees, overview; Lactobacillus acidophilus, Lactobacillus acidophilus NCFM [Nakai 2010]
- 1,5-anhydro-D-glucitol + beta-D-glucose 1-phosphate -> 1,5-anhydro-4-O-alpha-D-glucopyranosyl-D-glucitol + phosphate (the enzyme synthesizes a alpha-(1->4)-glucoside); Bacillus sp. AHU2001 [Gao 2019]
- 2-acetamido-2-deoxy-D-glucose + beta-D-glucose 1-phosphate -> ? + phosphate; Salisediminibacterium selenitireducens, Salisediminibacterium selenitireducens MLS10 [Nihira 2012]
- 2-amino-2-deoxy-D-glucose + beta-D-glucose 1-phosphate -> ? + phosphate; Salisediminibacterium selenitireducens, Salisediminibacterium selenitireducens MLS10 [Nihira 2012]
- 2-deoxy-D-arabino-hexose + beta-D-glucose 1-phosphate -> ? + phosphate; Salisediminibacterium selenitireducens [Nihira 2012]
- 2-deoxy-D-glucose + beta-D-glucose 1-phosphate -> 2-deoxy-3-O-alpha-D-glucopyranosyl-D-arabino-hexopyranose + phosphate (the enzyme synthesizes alpha-(1->3)-glucoside through reverse phosphorolysis with 2-deoxy-D-glucose); Bacillus sp. AHU2001 [Gao 2019]
- 3-deoxy-D-glucose + beta-D-glucose 1-phosphate -> 3-deoxy-4-O-alpha-D-glucopyranosyl-D-ribo-hexopyranose + phosphate (the enzyme synthesizes a alpha-(1->4)-glucoside); Bacillus sp. AHU2001 [Gao 2019]
- 5-bromo-4-chloro-3-indolyl 2-acetamido-2-deoxy-beta-D-glucopyranoside + beta-D-glucose 1-phosphate -> 5-bromo-4-chloro-3-indolyl 2-acetamido-2-deoxy-4-O-alpha-D-glucopyranosyl-beta-D-glucopyranoside + phosphate; Emticicia oligotrophica [Awad 2016]
- 5-bromo-4-chloro-3-indolyl alpha-D-glucopyranoside + beta-D-glucose 1-phosphate -> 5-bromo-4-chloro-3-indolyl 4-O-alpha-D-glucopyranosyl-alpha-D-glucopyranoside + phosphate; Emticicia oligotrophica [Awad 2016]
- 5-bromo-4-chloro-3-indolyl beta-D-glucopyranoside + beta-D-glucose 1-phosphate -> 5-bromo-4-chloro-3-indolyl 4-O-alpha-D-glucopyranosyl-beta-D-glucopyranoside + phosphate; Emticicia oligotrophica [Awad 2016]
- 6-deoxy-D-glucose + beta-D-glucose 1-phosphate -> 4-O-alpha-D-glucopyranosyl-D-glucopyranose + phosphate (the enzyme synthesizes a alpha-(1->4)-glucoside); Bacillus sp. AHU2001 [Gao 2019]
- beta-D-glucose 1-phosphate + D-glucosamine -> 2-amino-2-deoxy-4-O-alpha-D-glucopyranosyl-D-glucopyranose + phosphate; Propionibacterium freudenreichii [Aisaka 1996]
- beta-D-glucose 1-phosphate + D-glucose <=> maltose + phosphate; Levilactobacillus brevis, Propionibacterium freudenreichii [Tsumuraya 1990, Aisaka 1996]
- beta-D-glucose 1-phosphate + D-glucose <=> maltose + phosphate (favoured reaction); Neisseria meningitidis [Doudoroff 1961]
- beta-D-glucose 1-phosphate + D-glucose <=> maltose + phosphate (no substrate: D-fructose, D-galactose, L-glucose, D-mannose, D-ribose, D/L-arabinose, alpha-methylglucoside, maltose, trehalose, cellobiose, D-gluconate); Neisseria meningitidis [Fitting 1952]
- beta-D-glucose 1-phosphate + D-glucose <=> maltose + phosphate (specific, not alpha-D-glucose 1-phosphate); Neisseria meningitidis [Doudoroff 1961, Fitting 1952]
- beta-D-glucose 1-phosphate + D-mannose -> 4-O-alpha-D-glucopyranosyl-D-mannopyranose + phosphate; Propionibacterium freudenreichii [Aisaka 1996]
- beta-D-glucose 1-phosphate + D-sorbose -> 4-O-alpha-D-glucopyranosyl-D-sorbopyranose + phosphate; Propionibacterium freudenreichii [Aisaka 1996]
- beta-D-glucose 1-phosphate + D-xylose -> 4-O-alpha-D-glucopyranosyl-D-xylopyranose + phosphate; Propionibacterium freudenreichii [Aisaka 1996]
- beta-D-glucose 1-phosphate + D-xylose -> 4-O-alpha-D-glucosyl-D-xylose + phosphate; Neisseria meningitidis [Doudoroff 1961, Fitting 1952, Putman 1955]
- beta-D-glucose 1-phosphate + D-xylulose -> 4-O-alpha-D-glucosyl-D-xylulose + phosphate; Neisseria meningitidis [Doudoroff 1961]
- beta-D-glucose 1-phosphate + L-fucose -> 4-O-alpha-D-glucopyranosyl-L-fucopyranose + phosphate; Propionibacterium freudenreichii [Aisaka 1996]
- beta-D-glucose 1-phosphate + N-acetyl-D-glucosamine -> 2-(acetylamino)-2-deoxy-4-O-alpha-D-glucopyranosyl-D-glucopyranose + phosphate; Propionibacterium freudenreichii [Aisaka 1996]
- beta-D-glucosylfluoride + alpha-D-glucose -> alpha-maltose + HF (no acceptors are methyl-alpha-D-glucoside, D-glucal, beta-D-glucose, salicin and alpha/beta-D-glucosylfluoride); Levilactobacillus brevis [Tsumuraya 1990]
- D-allose + beta-D-glucose 1-phosphate -> 4-O-alpha-D-glucopyranosyl-D-allopyranose + phosphate (the enzyme synthesizes a alpha-(1->4)-glucoside); Bacillus sp. AHU2001 [Gao 2019]
- D-glucosamine + beta-D-glucose 1-phosphate -> 2-amino-2-deoxy-4-O-alpha-D-glucopyranosyl-D-glucopyranose + phosphate (the enzyme synthesizes a alpha-(1->4)-glucoside); Bacillus sp. AHU2001 [Gao 2019]
- D-glucose + beta-D-glucose 1-phosphate -> maltose + phosphate; Bacillus sp. AHU2001 [Gao 2019]
- D-glucose + beta-D-glucose 1-phosphate <=> maltose + phosphate; Emticicia oligotrophica [Awad 2016]
- D-lyxose + beta-D-glucose 1-phosphate -> 4-O-alpha-D-glucopyranosyl-D-lyxopyranose + phosphate (the enzyme synthesizes a alpha-(1->4)-glucoside); Bacillus sp. AHU2001 [Gao 2019]
- D-mannose + beta-D-glucose 1-phosphate -> 4-O-alpha-D-glucopyranosyl-D-mannopyranose + phosphate (the enzyme synthesizes a alpha-(1->4)-glucoside); Bacillus sp. AHU2001 [Gao 2019]
- D-mannose + beta-D-glucose 1-phosphate -> ? + phosphate; Salisediminibacterium selenitireducens [Nihira 2012]
- D-xylose + beta-D-glucose 1-phosphate -> 4-O-alpha-D-glucopyranosyl-D-xylopyranose + phosphate (the enzyme synthesizes a alpha-(1->4)-glucoside); Bacillus sp. AHU2001 [Gao 2019]
- kojibiose + beta-D-glucose 1-phosphate -> 1,4-alpha-D-glucopyranosyl-[1,2-alpha-D-glucopyranosyl]-D-glucose + phosphate; Salisediminibacterium selenitireducens [Nihira 2012]
- kojibiose + beta-D-glucose 1-phosphate -> 1,4-alpha-D-glucopyranosyl-[1,2-alpha-D-glucopyranosyl]-D-glucose + phosphate (the enzyme synthesizes a alpha-(1->4)-glucoside); Bacillus sp. AHU2001 [Gao 2019]
- L-fucose + beta-D-glucose 1-phosphate -> 4-O-alpha-D-glucopyranosyl-L-fucopyranose + phosphate (the enzyme synthesizes a alpha-(1->4)-glucoside); Bacillus sp. AHU2001 [Gao 2019]
- L-sorbose + beta-D-glucose 1-phosphate -> 1,4-alpha-D-glucopyranosyl-[1,2-beta-D-glucopyranosyl]-D-glucose + phosphate (the enzyme synthesizes alpha-(1->3)-glucoside through reverse phosphorolysis with L-sorbose); Bacillus sp. AHU2001 [Gao 2019]
- maltose + arsenate -> D-glucose + D-glucose + arsenate; Neisseria meningitidis, Levilactobacillus brevis, Lactobacillus sp. [Doudoroff 1961, Fitting 1952, Kamogawa 1973, Stolz 1996]
- maltose + arsenate -> D-glucose + D-glucose + arsenate (no substrate: alpha/beta-maltosyl fluoride, methyl-alpha-maltoside, maltal); Levilactobacillus brevis [Tsumuraya 1990]
- maltose + phosphate -> beta-D-glucose 1-phosphate + D-glucose; Levilactobacillus brevis, Megasphaera elsdenii, Megasphaera elsdenii B159, Fructilactobacillus sanfranciscensis, Fructilactobacillus sanfranciscensis DSM 20451T, Bacillus sp. (in: Bacteria), Bacillus sp. (in: Bacteria) RK-1, Plesiomonas sp., Lactobacillus sp. [Huwel 1997, Martin 2000, Ehrmann 1998, Inoue 2002, Inoue 2001, Huewel 1996, Egloff 2001, Yoshida 1997, Yoshida 1998, Stolz 1996]
- maltose + phosphate -> D-glucose + beta-D-glucose 1-phosphate (phosphorolytic activity to maltose, but not to other alpha-linked glucobioses and maltotriose. The phosphorolysis of maltose by MalE obeys the sequential bi-bi mechanism); Bacillus sp. AHU2001 [Gao 2019]
- maltose + phosphate <=> beta-D-glucose 1-phosphate + D-glucose; Neisseria meningitidis, Levilactobacillus brevis, Propionibacterium freudenreichii [Doudoroff 1961, Mieyal 1972, Fitting 1952, Putman 1955, Tsumuraya 1990, Kamogawa 1973, Aisaka 1996]
- maltose + phosphate <=> D-glucose + beta-D-glucose 1-phosphate; Paenibacillus sp., Paenibacillus sp. SH-55 [Hidaka 2005]
- maltose + phosphate <=> D-glucose + beta-D-glucose 1-phosphate (high selectivity towards the phosphorolysis of maltose, whereas no phosphorolysis was observed using other glucose-containing disaccharides such as cellobiose, melibiose, sucrose and trehalose); Emticicia oligotrophica [Awad 2016]
- maltose + phosphate <=> D-glucose + beta-D-glucose 1-phosphate (strict specificity for maltose, with no activity using isomaltose, nigerose, kojibiose, and trehalose, but broad specificity of the aglycone binding site); Lactobacillus acidophilus, Lactobacillus acidophilus NCFM [Nakai 2009]
- maltose + phosphate <=> D-glucose + beta-D-glucose 1-phosphate (the enzyme catalyzes both phosphorolysis of maltose and formation of maltose by reverse phosphorolysis with beta-glucose 1-phosphate and glucose as donor and acceptor, respectively. Maltose phosphorylase catalyses phosphorolysis of maltose with inversion of the anomeric configuration to release beta-glucose 1-phosphate and glucose); Lactobacillus acidophilus, Lactobacillus acidophilus NCFM [Nakai 2010]
- maltose + phosphate <=> D-glucose + beta-D-glucose 1-phosphate (the enzyme transfers the D-glucose moiety to salicylic alcohol, acting as acceptor, to give salicyl-O-alpha-D-glucopyranoside, TLC product analysis, overview); Enterococcus hirae [Kino 2007]
- methyl alpha-D-glucoside + beta-D-glucose 1-phosphate -> methyl 4-O-alpha-D-glucopyranosyl-alpha-D-glucopyranoside + phosphate (the enzyme synthesizes a alpha-(1->4)-glucoside); Bacillus sp. AHU2001 [Gao 2019]
- sophorose + beta-D-glucose 1-phosphate -> 1,4-alpha-D-glucopyranosyl-[1,2-beta-D-glucopyranosyl]-D-glucose + phosphate; Salisediminibacterium selenitireducens [Nihira 2012]

Cofactors:
- no cofactor required; Neisseria meningitidis [Doudoroff 1961]
- no pyridoxal 5'-phosphate required; Levilactobacillus brevis [Huwel 1997, Kamogawa 1973]
- pyridoxal 5'-phosphate (putatively required); Fructilactobacillus sanfranciscensis [Ehrmann 1998]

Metals and ions:
- no metal ions required; Neisseria meningitidis [Doudoroff 1961]
- Fe3+ (1 mM, 50°C, 30 min, enhances the activity moderately); Paenibacillus sp. [Hidaka 2005]
- Mn2+ (1 mM, 50°C, 30 min, enhances the activity moderately); Paenibacillus sp. [Hidaka 2005]
- Pb2+ (1 mM, 50°C, 30 min, enhances the activity moderately); Paenibacillus sp. [Hidaka 2005]
- Sn2+ (1 mM, 50°C, 30 min, enhances the activity moderately); Paenibacillus sp. [Hidaka 2005]

Inhibitors (-):
- iodoacetoamide, EDTA, and phenylmethanesulfonyl fluoride have no inhibitory effect; Paenibacillus sp. [Hidaka 2005]
- no inhibition by MgCl2, MnSO4, CaCl2, Pb(CH3COO)2, Ba(OH)2, ZnSO4, glucose 6-phosphate, glucose 1-phosphate, fructose 6-phosphate, AMP, EDTA, IAA; Levilactobacillus brevis [Kamogawa 1973]
- 4-chloromercuribenzoate; Paenibacillus sp. [Hidaka 2005]
- Cu2+ (1 mM, 50°C, 30 min, abolishes the phosphorolytic activity almost completely); Paenibacillus sp. [Hidaka 2005]
- CuSO4; Levilactobacillus brevis [Kamogawa 1973]
- diethyldicarbonate; Paenibacillus sp. [Hidaka 2005]
- Hg2+ (1 mM, 50°C, 30 min, abolishes the phosphorolytic activity almost completely); Paenibacillus sp. [Hidaka 2005]
- HgCl2; Levilactobacillus brevis [Kamogawa 1973]
- N-bromosuccinimide (0.1 mM, 47% inhibition); Paenibacillus sp. [Hidaka 2005]
- N-ethylmaleimide; Paenibacillus sp. [Hidaka 2005]
- p-chloromercuribenzoate; Levilactobacillus brevis [Kamogawa 1973]
- phosphate; Bacillus sp. AHU2001 [Gao 2019]

Ki:
- 1.74 mM for phosphate (pH 8.0, 37°C); Bacillus sp. AHU2001 [Gao 2019]

KM:
- kinetic studies; Levilactobacillus brevis [Tsumuraya 1990]
- 0.0036 mM for beta-D-glucose 1-phosphate (50°C, pH 7.0, mutant enzyme E487Q); Paenibacillus sp. [Hidaka 2005]
- 0.004 mM for maltose (50°C, pH 7.0, wild-type enzyme); Paenibacillus sp. [Hidaka 2005]
- 0.0043 mM for D-glucose (50°C, pH 7.0, mutant enzyme E487Q); Paenibacillus sp. [Hidaka 2005]
- 0.0067 mM for beta-D-glucose 1-phosphate (50°C, pH 7.0, wild-type enzyme); Paenibacillus sp. [Hidaka 2005]
- 0.0071 mM for phosphate (50°C, pH 7.0, wild-type enzyme); Paenibacillus sp. [Hidaka 2005]
- 0.0099 mM for D-glucose (50°C, pH 7.0, wild-type enzyme); Paenibacillus sp. [Hidaka 2005]
- 0.295 mM for phosphate (pH 8.0, 37°C); Bacillus sp. AHU2001 [Gao 2019]
- 0.59 mM for maltose (pH 7.5, temperature not specified in the publication); Emticicia oligotrophica [Awad 2016]
- 0.6 mM for maltose (pH 6.5, 30°C, phosphorolysis); Salisediminibacterium selenitireducens [Nihira 2012]
- 0.835 mM for maltose (pH 8.0, 37°C); Bacillus sp. AHU2001 [Gao 2019]
- 0.9 mM for maltose; Levilactobacillus brevis [Huwel 1997]
- 1.3 mM for maltose; Propionibacterium freudenreichii [Aisaka 1996]
- 1.7 mM for arsenate; Levilactobacillus brevis [Kamogawa 1973]
- 1.9 mM for maltose; Levilactobacillus brevis [Kamogawa 1973]
- 14.1 mM for 1,5-anhydro-D-glucitol (pH 8.0, 37°C); Bacillus sp. AHU2001 [Gao 2019]
- 15.1 mM for D-Lyxose (pH 8.0, 37°C); Bacillus sp. AHU2001 [Gao 2019]
- 15.6 mM for D-glucosamine (pH 8.0, 37°C); Bacillus sp. AHU2001 [Gao 2019]
- 16.3 mM for methyl alpha-D-glucoside (pH 8.0, 37°C); Bacillus sp. AHU2001 [Gao 2019]
- 19.2 mM for D-xylose (pH 8.0, 37°C); Bacillus sp. AHU2001 [Gao 2019]
- 2.6 mM for phosphate; Levilactobacillus brevis [Kamogawa 1973]
- 20.7 mM for L-fucose (pH 8.0, 37°C); Bacillus sp. AHU2001 [Gao 2019]
- 21.8 mM for phosphate; Levilactobacillus brevis [Huwel 1997]
- 24 mM for kojibiose (pH 6.5, 30°C, reverse phosphorolysis); Salisediminibacterium selenitireducens [Nihira 2012]
- 28.1 mM for L-sorbose (pH 8.0, 37°C); Bacillus sp. AHU2001 [Gao 2019]
- 3.3 mM for beta-D-glucose-1-phosphate; Propionibacterium freudenreichii [Aisaka 1996]
- 31.2 mM for D-allose (pH 8.0, 37°C); Bacillus sp. AHU2001 [Gao 2019]
- 36.2 mM for kojibiose (pH 8.0, 37°C); Bacillus sp. AHU2001 [Gao 2019]
- 4.6 mM for sophorose (pH 6.5, 30°C, reverse phosphorolysis); Salisediminibacterium selenitireducens [Nihira 2012]
- 40.9 mM for D-mannose (pH 8.0, 37°C); Bacillus sp. AHU2001 [Gao 2019]
- 47.8 mM for 2-deoxy-D-glucose (pH 8.0, 37°C); Bacillus sp. AHU2001 [Gao 2019]
- 5 mM for D-glucose; Propionibacterium freudenreichii [Aisaka 1996]
- 5.4 mM for phosphate; Propionibacterium freudenreichii [Aisaka 1996]
- 5.68 mM for 6-deoxy-D-glucose (pH 8.0, 37°C); Bacillus sp. AHU2001 [Gao 2019]
- 8.38 mM for D-glucose (pH 8.0, 37°C); Bacillus sp. AHU2001 [Gao 2019]

kcat:
- 0.436 s-1 for D-Lyxose (pH 8.0, 37°C); Bacillus sp. AHU2001 [Gao 2019]
- 0.568 s-1 for L-sorbose (pH 8.0, 37°C); Bacillus sp. AHU2001 [Gao 2019]
- 0.682 s-1 for D-allose (pH 8.0, 37°C); Bacillus sp. AHU2001 [Gao 2019]
- 0.957 s-1 for methyl alpha-D-glucoside (pH 8.0, 37°C); Bacillus sp. AHU2001 [Gao 2019]
- 1.12 s-1 for 1,5-anhydro-D-glucitol (pH 8.0, 37°C); Bacillus sp. AHU2001 [Gao 2019]
- 1.21 s-1 for L-fucose (pH 8.0, 37°C); Bacillus sp. AHU2001 [Gao 2019]
- 107 s-1 for D-glucose (pH 8.0, 37°C); Bacillus sp. AHU2001 [Gao 2019]
- 12.3 s-1 for maltose (pH 6.5, 30°C); Salisediminibacterium selenitireducens [Nihira 2012]
- 12.9 s-1 for phosphate (50°C, pH 7.0, wild-type enzyme); Paenibacillus sp. [Hidaka 2005]
- 15.8 s-1 for kojibiose (pH 8.0, 37°C); Bacillus sp. AHU2001 [Gao 2019]
- 17.3 s-1 for maltose (50°C, pH 7.0, wild-type enzyme); Paenibacillus sp. [Hidaka 2005]
- 237 s-1 for D-glucosamine (pH 8.0, 37°C); Bacillus sp. AHU2001 [Gao 2019]
- 29.9 s-1 for D-xylose (pH 8.0, 37°C); Bacillus sp. AHU2001 [Gao 2019]
- 3.5 s-1 for beta-D-glucose 1-phosphate (50°C, pH 7.0, mutant enzyme E487Q); Paenibacillus sp. [Hidaka 2005]
- 3.8 s-1 for D-glucose (50°C, pH 7.0, mutant enzyme E487Q); Paenibacillus sp. [Hidaka 2005]
- 30.9 s-1 for maltose (pH 8.0, 37°C); Bacillus sp. AHU2001 [Gao 2019]
- 39.2 s-1 for 2-deoxy-D-glucose (pH 8.0, 37°C); Bacillus sp. AHU2001 [Gao 2019]
- 40 s-1 for kojibiose (pH 6.5, 30°C, reverse phosphorolysis); Salisediminibacterium selenitireducens [Nihira 2012]
- 43.5 s-1 for beta-D-glucose 1-phosphate (50°C, pH 7.0, wild-type enzyme); Paenibacillus sp. [Hidaka 2005]
- 49.4 s-1 for D-glucose (50°C, pH 7.0, wild-type enzyme); Paenibacillus sp. [Hidaka 2005]
- 6.6 s-1 for sophorose (pH 6.5, 30°C, reverse phosphorolysis); Salisediminibacterium selenitireducens [Nihira 2012]
- 69.1 s-1 for 6-deoxy-D-glucose (pH 8.0, 37°C); Bacillus sp. AHU2001 [Gao 2019]
- 8.55 s-1 for D-mannose (pH 8.0, 37°C); Bacillus sp. AHU2001 [Gao 2019]

kcat/KM:
- 0.0219 mM-1 s-1 for D-allose (pH 8.0, 37°C); Bacillus sp. AHU2001 [Gao 2019]
- 0.0289 mM-1 s-1 for D-Lyxose (pH 8.0, 37°C); Bacillus sp. AHU2001 [Gao 2019]
- 0.0585 mM-1 s-1 for L-fucose (pH 8.0, 37°C); Bacillus sp. AHU2001 [Gao 2019]
- 0.0687 mM-1 s-1 for methyl alpha-D-glucoside (pH 8.0, 37°C); Bacillus sp. AHU2001 [Gao 2019]
- 0.0701 mM-1 s-1 for L-sorbose (pH 8.0, 37°C); Bacillus sp. AHU2001 [Gao 2019]
- 0.0784 mM-1 s-1 for 1,5-anhydro-D-glucitol (pH 8.0, 37°C); Bacillus sp. AHU2001 [Gao 2019]
- 0.209 mM-1 s-1 for D-mannose (pH 8.0, 37°C); Bacillus sp. AHU2001 [Gao 2019]
- 0.282 mM-1 s-1 for 3-deoxy-D-glucose (pH 8.0, 37°C); Bacillus sp. AHU2001 [Gao 2019]
- 0.436 mM-1 s-1 for kojibiose (pH 8.0, 37°C); Bacillus sp. AHU2001 [Gao 2019]
- 0.82 mM-1 s-1 for 2-deoxy-D-glucose (pH 8.0, 37°C); Bacillus sp. AHU2001 [Gao 2019]
- 1.4 mM-1 s-1 for sophorose (pH 6.5, 30°C, reverse phosphorolysis); Salisediminibacterium selenitireducens [Nihira 2012]
- 1.57 mM-1 s-1 for D-xylose (pH 8.0, 37°C); Bacillus sp. AHU2001 [Gao 2019]
- 1.7 mM-1 s-1 for kojibiose (pH 6.5, 30°C, reverse phosphorolysis); Salisediminibacterium selenitireducens [Nihira 2012]
- 12.2 mM-1 s-1 for 6-deoxy-D-glucose (pH 8.0, 37°C); Bacillus sp. AHU2001 [Gao 2019]
- 12.8 mM-1 s-1 for D-glucose (pH 8.0, 37°C); Bacillus sp. AHU2001 [Gao 2019]
- 15.2 mM-1 s-1 for D-glucosamine (pH 8.0, 37°C); Bacillus sp. AHU2001 [Gao 2019]

Specific activity:
- 14.9 µmol/min/mg; Levilactobacillus brevis [Tsumuraya 1990]
- 18 µmol/min/mg; Levilactobacillus brevis [Kamogawa 1973]
- 50 µmol/min/mg; Paenibacillus sp. [Hidaka 2005]
- 52 µmol/min/mg (purified recombinant His-tagged MalP); Lactobacillus acidophilus [Nakai 2009]
- 7 µmol/min/mg (purified recombinant His-tagged enzyme, pH 7.0, 37°C); Bacillus subtilis [Li 2022]

Function:
- maltose phosphorylase is a disaccharide phosphorylase; Fructilactobacillus sanfranciscensis [de Kok 2011]
- the (alpha/alpha)6-barrel loop 3 forms the rim of the active site pocket and is a key determinant for specificity both in phosphorolysis and in regiospecific reverse phosphorolysis; Lactobacillus acidophilus [Nakai 2010]
- evolution (NCFM maltose phosphorylase belongs to the (alpha/alpha)6-barrel glycoside hydrolase family 65, GH65); Lactobacillus acidophilus [Nakai 2010]
- evolution (the inverting maltose phosphorylase belongs to the glycoside hydrolase family 65, GH65); Salisediminibacterium selenitireducens [Nihira 2012]

References:
[Huwel 1997] Huwel, S.; Haalck, L.; Conrath, N.; Spener, F. Maltose phosphorylase from Lactobacillus brevis: purification, characterization, and application in a biosensor for ortho-phosphate (1997), Enzyme Microb. Technol., 21, 413-420.
[Doudoroff 1961] Doudoroff, M. Disaccharide phosphorylases (1961), The Enzymes, 2nd. Ed. (Boyer, P. D. , Lardy, H. , Myrbäck, K. , eds. ), 5, 229-236.
[Mieyal 1972] Mieyal, J.J.; Abeles, R.H. Disaccharide phosphorylases (1972), The Enzymes, 3rd Ed. (Boyer, P. D. , ed. ), 7, 515-532.
[Fitting 1952] Fitting, C.; Doudoroff, M. Phosphorolysis of maltose by enzyme preparations from Neisseria meningiditis (1952), J. Biol. Chem., 199, 153-163.
[Putman 1955] Putman, E.W.; Fitting Litt, C.; Hassid, W.Z. The structure of D-glucosyl-D-xylose synthesized by maltose phosphorylase (1955), J. Am. Chem. Soc., 77, 4351-4353.
[Tsumuraya 1990] Tsumuraya, Y.; Brewer, C.F.; Hehre, E.J. Substrate-induced activation of maltose phosphorylase: interaction with the anomeric hydroxyl group of alpha-maltose and alpha-D-glucose controls the enzymes glucosyltransferase activity (1990), Arch. Biochem. Biophys., 281, 58-65.
[Kamogawa 1973] Kamogawa, A.; Yokobayashi, K.; Fukui, T. Purification and properties of maltose phosphorylase from Lactobacillus brevis (1973), Agric. Biol. Chem., 37, 2813-2819.
[Martin 2000] Martin, S.A.; Wani, E.L. Factors affecting glucose and maltose phosphorylation by the ruminal bacterium Megasphaera elsdenii (2000), Curr. Microbiol., 40, 387-391.
[Ehrmann 1998] Ehrmann, M.A.; Vogel, R.F. Maltose metabolism of Lactobacillus sanfranciscensis: cloning and heterologous expression of the key enzymes, maltose phosphorylase and phosphoglucomutase (1998), FEMS Microbiol. Lett., 169, 81-86.
[Inoue 2002] Inoue, Y.; Yasutake, N.; Oshima, Y.; Yamamoto, Y.; Tomita, T.; Miyoshi, S.; Yatake, T. Cloning of the maltose phosphorylase gene from Bacillus sp. strain RK-1 and efficient production of the cloned gene and the trehalose phosphorylase gene from Bacillus stearothermophilus SK-1 in Bacillus subtilis (2002), Biosci. Biotechnol. Biochem., 66, 2594-2599.
[Inoue 2001] Inoue, Y.; Ishii, K.; Tomita, T.; Fukui, F. Purification and characterization of maltose phosphorylase from Bacillus sp. RK-1 (2001), Biosci. Biotechnol. Biochem., 65, 2644-2649.
[Huewel 1996] Huewel, S.; Haalck, L.; Conrath, N.; Spener, F. Production and stabilization of pure maltose phosphorylase from Lactobacillus brevis for sensing inorganic phosphate (1996), Ann. N. Y. Acad. Sci., 799, 701-706.
[Egloff 2001] Egloff, M.P.; Uppenberg, J.; Haalck, L.; van Tilbeurgh, H. Crystal structure of maltose phosphorylase from Lactobacillus brevis. Unexpected evolutionary relationship with glucoamylases (2001), Structure, 9, 689-697.
[Aisaka 1996] Aisaka, K.; Masuda, T.; Chikamune, T. Properties of maltose phosphorylase from Propionibacterium freudenreichii (1996), J. Ferment. Bioeng., 82, 171-173.
[Yoshida 1997] Yoshida, M.; Nakamura, N.; Horikoshi, K. Production of trehalose from starch by maltose phosphorylase and trehalose phosphorylase from a strain of Plesiomonas (1997), Starch Staerke, 49, 21-26.
[Yoshida 1998] Yoshida, M.; Nakamura, N.; Horikoshi, K. Production of trehalose by a dual enzyme system of immobilized maltose phosphorylase and trehalose phosphorylase (1998), Enzyme Microb. Technol., 22, 71-75.
[Stolz 1996] Stolz, P.; Hammes, W.P.; Vogel, R.F. Maltose-phosphorylase and hexokinase activity in Lactobacilli from traditionally prepared sourdoughs (1996), Adv. Food Sci., 18, 1-6.
[Hidaka 2005] Hidaka, Y.; Hatada, Y.; Akita, M.; Yoshida, M.; Nakamura, N.; Takada, M.; Nakakuki, T.; Ito, S.; Horikoshi, K. Maltose phosphorylase from a deep-sea Paenibacillus sp.: Enzymatic properties and nucleotide and amino-acid sequences (2005), Enzyme Microb. Technol., 37, 185-194.
[Zhang 2008] Zhang, Z.; Jaffrezic-Renault, N.; Bessueille, F.; Leonard, D.; Xia, S.; Wang, X.; Chen, L.; Zhao, J. Development of a conductometric phosphate biosensor based on tri-layer maltose phosphorylase composite films (2008), Anal. Chim. Acta, 615, 73-79.
[Kino 2007] Kino, K.; Shimizu, Y.; Kuratsu, S.; Kirimura, K. Enzymatic synthesis of alpha-anomer-selective D-glucosides using maltose phosphorylase (2007), Biosci. Biotechnol. Biochem., 71, 1598-1600.
[Nakai 2009] Nakai, H.; Baumann, M.J.; Petersen, B.O.; Westphal, Y.; Schols, H.; Dilokpimol, A.; Hachem, M.A.; Lahtinen, S.J.; Duus, J.O.; Svensson, B. The maltodextrin transport system and metabolism in Lactobacillus acidophilus NCFM and production of novel alpha-glucosides through reverse phosphorolysis by maltose phosphorylase (2009), FEBS J., 276, 7353-7365.
[Nihira 2012] Nihira, T.; Saito, Y.; Kitaoka, M.; Otsubo, K.; Nakai, H. Identification of Bacillus selenitireducens MLS10 maltose phosphorylase possessing synthetic ability for branched alpha-D-glucosyl trisaccharides (2012), Carbohydr. Res., 360, 25-30.
[de Kok 2011] de Kok, S.; Yilmaz, D.; Suir, E.; Pronk, J.; Daran, J.; van Maris, A. Increasing free-energy (ATP) conservation in maltose-grown Saccharomyces cerevisiae by expression of a heterologous maltose phosphorylase (2011), Metab. Eng., 13, 518-526.
[Nakai 2010] Nakai, H.; Petersen, B.O.; Westphal, Y.; Dilokpimol, A.; Abou Hachem, M.; Duus, J.?.; Schols, H.A.; Svensson, B. Rational engineering of Lactobacillus acidophilus NCFM maltose phosphorylase into either trehalose or kojibiose dual specificity phosphorylase (2010), Protein Eng. Des. Sel., 23, 781-787.
[Gao 2019] Gao, Y.; Saburi, W.; Taguchi, Y.; Mori, H. Biochemical characteristics of maltose phosphorylase MalE from Bacillus sp. AHU2001 and chemoenzymatic synthesis of oligosaccharides by the enzyme (2019), Biosci. Biotechnol. Biochem., 83, 2097-2109 .
[Awad 2016] Awad, F.; Kulinich, A.; Yao, M.; Duan, X.; Cai, Z.; Gu, B.; Liu, L.; Voglmeir, J. Enzymatic glycosylation of indoxyglycosides catalyzed by a novel maltose phosphorylase from Emticicia oligotrophica (2016), J. Carbohydr. Chem., 35, 301-314 .
[Li 2022] Li, G.; Wei, X.; Wu, R.; Zhou, W.; Li, Y.; Zhu, Z.; You, C. Stoichiometric conversion of maltose for biomanufacturing by in vitro synthetic enzymatic biosystems (2022), Biodes. Res., 2022, 9806749.